Flavin containing monooxygenase 2 (Non-functional) (gene FMO2, UniProt Q0P566, BMDBP00868)

Organism: Bos taurus
Type: enzyme
General function: Inorganic ion transport and metabolism

Associated metabolites:
NADPH; FAD